GBP5 (guanylate binding protein 5)
Signalling relations curated in SPIKE. Organism: Homo sapiens.

- Interacts with: TMEM132A [PMID 20180847]